OR52R1: pathway-derived functional interactions
Reactome functional interaction network. Organism: Homo sapiens.

OR52R1 is acted on by [activation] REEP1.
OR52R1 is functionally linked, without direction, to [same complex, shared input] RTP1, RTP2.